Regulon: SCO3812 regulon
Organism: Streptomyces coelicolor A3(2)
Source: RegPrecise 3
Regulator type: Transcription factor
Size: 2 genes in 1 operons
Method: comparative genomics reconstruction; positions are relative to the first gene's start codon
Biological process: Multidrug efflux
Regulator family: GntR/Others
Regulator locus tag: SCO3812
Regulog: SCO3812 - Streptomycetaceae

Regulated operons:
- SCO3812-SCO3813. Site: TGGTGATAGTTTCATTAGCACCA at -22 (score 5.5). Genes: SCO3812: Transcriptional regulator, GntR family; SCO3813: putative membrane protein.
